Regulon: ManR regulon
Organism: Thermotoga sp. RQ2
Source: RegPrecise 3
Regulator type: Transcription factor
Regulation mode: repressor
Size: 11 genes in 2 operons
Method: comparative genomics reconstruction; positions are relative to the first gene's start codon
Biological process: Mannan and beta-mannosides utilization
Effector: Mannose
Regulator family: ROK
Regulator locus tag: TRQ2_1594
Regulog: ManR - Thermotogales

Regulated operons:
- manB-manD-manC-manR. Site: AAATAAGTAAAGTTTACTAATTA at -38 (score 7.5). Genes: manB (TRQ2_1591): Endo-1,4-beta-mannosidase; manD (TRQ2_1592): Mannoside ABC transport system, sugar-binding protein; manC (TRQ2_1593): Predicted mannobiose phosphorylase; manR (TRQ2_1594): Mannose-responsive regulator of mannose and mannoside utilization, ROK family.
- mtpE-mtpF-mtpG-mtpK-mtpL-cel5A-cel5B. Sites: GAATAATTACTCTTCACTTCGTT at -120 (score 4.5); TTATTAGTAAGTGTTATTTATTA at -50 (score 5.1). Genes: mtpE (TRQ2_1079): Beta-mannan and fructose induced hypothetical ABC transporter, periplasmic oligopeptide-binding protein; mtpF (TRQ2_1078): Beta-mannan and fructose induced hypothetical ABC transporter, permease protein 1; mtpG (TRQ2_1077): Beta-mannan and fructose induced hypothetical ABC transporter, permease protein 2; mtpK (TRQ2_1076): Beta-mannan and fructose induced hypothetical ABC transporter, ATP-binding protein 1; mtpL (TRQ2_1075): Beta-mannan and fructose induced hypothetical ABC transporter, ATP-binding protein 2; cel5A (TRQ2_1074): Endoglucanase (EC 3.2.1.4); cel5B (TRQ2_1073): Endo-mannanase (EC 3.2.1.78).
